Ortholog: DCC-interacting protein 13 alpha
KEGG ortholog K08733
Symbol: APPL1, DIP13A

Pathways:
Hormone signaling (map04081)
Longevity regulating pathway (map04211)
Adipocytokine signaling pathway (map04920)
Pathways in cancer (map05200)
Colorectal cancer (map05210)

Diseases:
Maturity onset diabetes of the young (MODY) (H00410)

Functional classification:
KEGG Orthology (KO) > Brite Hierarchies > Protein families: genetic information processing > Membrane trafficking
Membrane trafficking > Endocytosis > Rab GTPases and associated proteins > Rab associated proteins

Genes in model organisms:
Homo sapiens (human): APPL1
Mus musculus (house mouse): Appl1
Rattus norvegicus (rat): Appl1
Danio rerio (zebrafish): appl1

References:
Miaczynska M et al. APPL proteins link Rab5 to nuclear signal transduction via an endosomal compartment. Cell 116:445-56 (2004) doi:10.1016/S0092-8674(04)00117-5
